Reaction: 3-chlorocatechol:oxygen 1,2-oxidoreductase (decyclizing)
KEGG reaction R07827

Equation
3-Chlorocatechol + Oxygen <=> 3-Chloro-2-hydroxymuconic semialdehyde

Compounds
  Oxygen (C00007, O2)
  3-Chlorocatechol (C05618, C6H5ClO2)
  3-Chloro-2-hydroxymuconic semialdehyde (C16266, C6H5ClO4)

Substrate-product pairs
  3-Chlorocatechol / 3-Chloro-2-hydroxymuconic semialdehyde (RC00387)

Pathways
  Chlorocyclohexane and chlorobenzene degradation (map00361)
  Microbial metabolism in diverse environments (map01120)

Enzymes
  biphenyl-2,3-diol 1,2-dioxygenase (EC 1.13.11.39)

Orthologs
  biphenyl-2,3-diol 1,2-dioxygenase (bphC, K00462)
